tar (ZFIN:ZDB-GENE-070117-2418)
Organism: Danio rerio
Type: Gene Ontology causal activity model

Annotated activities:
- ZDB-GENE-070117-2418 acts causally upstream of or within developmental pigmentation [PMID 9007256]
- ZDB-GENE-070117-2418 acts causally upstream of or within pteridine biosynthetic process [PMID 9007257]
- ZDB-GENE-070117-2418 acts causally upstream of or within pigmentation [PMID 9007256]